Pathway figure: Resistance to BCR-ABL1 tyrosine kinase inhibitors may take the form of (left) point or compound mutation-based, BCR-ABL1-dependent resistance or (middle) recruitment of alternative pathway signaling upon effective inhibition of BCR-ABL1
Paper: Chronic Myeloid Leukemia: Advances in Understanding Disease Biology and Mechanisms of Resistance to Tyrosine Kinase Inhibitors. Christopher A. Eide, et al. Curr Hematol Malig Rep. ;10(2):158-166. PMC4447524, F1
Candidate Homo sapiens genes, from OCR of the figure and alias matching: CP, FGF2, SRC, JAK2, STAT3, POR
Candidate Mus musculus genes, from OCR of the figure and alias matching: Cp, Fgf2, Src, Jak2, Stat3, Por

Caption: Resistance to BCR-ABL1 tyrosine kinase inhibitors may take the form of (left) point or compound mutation-based, BCR-ABL1-dependent resistance or (middle) recruitment of alternative pathway signaling upon effective inhibition of BCR-ABL1. (right) A subset of patients achieving deep remissions on TKI therapy who elect to stop therapy subsequently demonstrate apparently durable treatment-free remission (TFR).
